chronic lymphocytic leukemia
Mus musculus, PhosphoSitePlus disease-associated sites

Proteins with increased modification (1):
- Lyn (Lyn proto-oncogene, Src family tyrosine kinase): Y194-p increased; PMID 25587033
